DTX4
Type: protein
Organism: Homo sapiens
Identifier: Q9Y2E6
Protein name: E3 ubiquitin-protein ligase DTX4

Curated causal relations that act on it:
1. Ub:E2 (complex: E2 conjugating enzyme, Ubiquitin) up-regulates the activity of DTX4 by ubiquitination.
  Evidence (PMID 34199813; Homo sapiens): The ubiquitination process is mediated sequentially by three classes of enzymes consisting of a Ub-activating enzyme E1, a Ub-conjugating enzyme E2, and a Ub ligase E3. Ub is first activated by E1 in an adenosine 5′-triphosphate (ATP)-dependent manner t